TCA cycle in Plasmodium berghei
Subsystem of iAM_Pb448, a genome-scale metabolic model of Plasmodium berghei. It holds 2 reactions and 1 gene.
The model file names no subsystems; reactions are grouped by the subsystem or pathway that their identifiers have in BiGG, VMH, KEGG or MetaCyc, so a group may be only a fragment of its pathway.

1. Citrate hydro-lyase (cis-aconitate-forming) (ACN_a_m)
   Cis-Aconitate + H2O <=> Citrate  (mitochondria)
   Genes: PBANKA_135520

2. Isocitrate hydro-lyase (cis-aconitate-forming) (ACN_b_m)
   Cis-Aconitate + H2O <=> Isocitrate  (mitochondria)
   Genes: PBANKA_135520